Regulon: ArgR regulon
Species: Thermotoga neapolitana DSM 4359
Database: RegPrecise 3
Biological process: Arginine biosynthesis
Effector: Arginine
Regulator family: ArgR
Regulator locus tag: CTN_0302
Regulog: ArgR - Thermotogales
Regulator type: Transcription factor
Regulation mode: repressor
Size: 7 genes in 2 operons
Method: comparative genomics reconstruction; positions are relative to the first gene's start codon

Regulated operons:
Operon argR
  Site: ATATTTATGCTGTATAATT at -41 (score 5.8)
  argR (CTN_0302): Arginine biosynthesis transcription regulator ArgR, ArgR family
Operon argG-argH-argC-argJ-argB-argD
  Site: ATAATTATGCTATCAAGAA at -37 (score 6.7)
  argG (CTN_1184): Argininosuccinate synthase (EC 6.3.4.5)
  argH (CTN_1183): Argininosuccinate lyase (EC 4.3.2.1)
  argC (CTN_1182): N-acetyl-gamma-glutamyl-phosphate reductase (EC 1.2.1.38)
  argJ (CTN_1181): Glutamate N-acetyltransferase (EC 2.3.1.35) / N-acetylglutamate synthase (EC 2.3.1.1)
  argB (CTN_1180): Acetylglutamate kinase (EC 2.7.2.8)
  argD (CTN_1179): Acetylornithine aminotransferase (EC 2.6.1.11)
